ERCC4 (Homo sapiens): relations recorded in Comparative Toxicogenomics Database
Gene-to-gene relations here were derived automatically, often by joining two papers through a shared chemical. They need not mean that one gene acts on the other.

ERCC4 controls expression of APAF1 [PMID 29462690]; CDKN1A [PMID 29462690]; EP300 [PMID 22228707]; ERCC1 [PMID 22228707]; FN1 [PMID 22228707]; H2AX [PMID 21227924, 29462690]; MDM2 [PMID 29462690]; PARP1 [PMID 22228707]; RRM2B [PMID 29462690]; TP53 [PMID 29462690].
ERCC4 has its expression controlled by DUSP6 [PMID 21996734]; ERCC1 [PMID 22228707]; INS [PMID 28628672].
ERCC4 is affected by (-)-epigallocatechin 3-gallate [PMID 22079256]; 3-aminobenzamide [PMID 22228707]; 3-isobutyl-1-methyl-7H-xanthine [PMID 28628672]; Arsenic [PMID 12569548, 32031413]; Arsenic Trioxide [PMID 17530438]; Glucose [PMID 22228707]; Resveratrol [PMID 23557933]; benzo[a]pyrene [PMID 28461126]; benzo[a]pyrene diol epoxide I [PMID 27694624, 28593498, 30430156]; bisphenol A [PMID 28628672, 31601247]; bisphenol F [PMID 28628672]; cadmium atom [PMID 24376830]; caffeine [PMID 35688186]; chromium(6+) [PMID 30690063]; cisplatin [PMID 21996734]; coumarin [PMID 35688186]; curcumin [PMID 22228707]; cylindrospermopsin [PMID 23726867]; dexamethasone [PMID 28628672]; doxorubicin [PMID 29803840]; fulvestrant [PMID 31601247]; indometacin [PMID 28628672]; methylmercury chloride [PMID 23458150, 28001369]; ouabain [PMID 24124520]; ozone [PMID 28652203].
ERCC4 is affected by paracetamol [PMID 26690555]; pentachlorophenol [PMID 18486366]; phenethyl isothiocyanate [PMID 20442190]; potassium bromate [PMID 22539617]; potassium chromate [PMID 22079256, 22714537]; sodium arsenite [PMID 22714537, 30430156]; sulforaphane [PMID 20442190]; testosterone [PMID 33359661]; trichostatin A [PMID 22228707, 24935251, 32031413]; valproic acid [PMID 24935251, 28001369].
ERCC4 is in a complex with ERCC1 [PMID 8197175, 9525876, 14681455, 14706347, 14734547, 16076955 and 3 more].